Compound: Acetylagmatine
KEGG compound C02131

## Properties
Formula: C7H16N4O
Exact mass: 172.1324
Mol weight: 172.2281

## Cross-references
CAS: 3031-89-8
PubChem: 5210
ChEBI: 2412
PDB-CCD: G0R[PDBj]
NIKKAJI: J33.392A
